Regulation of primitive erythrocyte differentiation enabled by klf1 and klf17 Drer
GO-CAM causal activity model. Organism: Danio rerio.
Gene products: klf1, klf17

Activities:
1. activity of klf1 [genetic interaction: PMID 37563131]
   is causally upstream of or within regulation of primitive erythrocyte differentiation [genetic interaction: PMID 37563131]

2. activity of klf17 [genetic interaction: PMID 37563131]
   is causally upstream of or within regulation of primitive erythrocyte differentiation [genetic interaction: PMID 37563131]
Other statements:
- klf1
- klf17
- molecular_function
- regulation of primitive erythrocyte differentiation